L-methionine biosynthesis via de novo pathway in Mycobacterium tuberculosis (strain CDC 1551 / Oshkosh)

Class: Amino-acid biosynthesis

Sub-pathway: L-cystathionine from O-succinyl-L-homoserine
Step 1 of 1: Cystathionine gamma-synthase, gene metB (MT1110), UniProt P9WGB6, EC 2.5.1.48
  O-succinyl-L-homoserine + L-cysteine = L,L-cystathionine + succinate + H(+) [RHEA:20397]
  Cofactors: pyridoxal 5'-phosphate
  Location: Cytoplasm

Sub-pathway: L-homocysteine from L-cystathionine
Step 1 of 1: Putative cystathionine beta-lyase, gene MT2351, UniProt P9WQ82, EC 4.4.1.13
  L,L-cystathionine + H2O = L-homocysteine + pyruvate + NH4(+) [RHEA:13965]
  an S-substituted L-cysteine + H2O = a thiol + pyruvate + NH4(+) [RHEA:18121]
  Cofactors: pyridoxal 5'-phosphate

Sub-pathway: L-homocysteine from O-succinyl-L-homoserine
Step 1 of 1: O-succinylhomoserine sulfhydrylase, gene metZ (MT0402), UniProt P9WGB4, EC 2.5.1.-
  O-succinyl-L-homoserine + hydrogen sulfide = L-homocysteine + succinate [RHEA:27826]
  Cofactors: pyridoxal 5'-phosphate
  Function: Catalyzes the formation of L-homocysteine from O-succinyl-L-homoserine (OSHS) and hydrogen sulfide.
  Evidence for the pathway: by sequence model

Sub-pathway: L-homoserine from L-aspartate
Step 1 of 3: Aspartokinase, gene ask (MT3812), UniProt P9WPX2, EC 2.7.2.4
  L-aspartate + ATP = 4-phospho-L-aspartate + ADP [RHEA:23776]
Step 2 of 3: Aspartate-semialdehyde dehydrogenase, gene asd (MT3811), UniProt P9WNX4, EC 1.2.1.11
  L-aspartate 4-semialdehyde + phosphate + NADP(+) = 4-phospho-L-aspartate + NADPH + H(+) [RHEA:24284]
Step 3 of 3: Homoserine dehydrogenase, gene hom (MT1333), UniProt P9WPX0, EC 1.1.1.3
  L-aspartate 4-semialdehyde + NADPH + H(+) => L-homoserine + NADP(+) [RHEA:15761]
  L-aspartate 4-semialdehyde + NADH + H(+) => L-homoserine + NAD(+) [RHEA:15757]
  Cofactors: a metal cation
  Evidence for the pathway: by similarity

Sub-pathway: L-methionine from L-homocysteine (MetE route)
Step 1 of 1: 5-methyltetrahydropteroyltriglutamate--homocysteine methyltransferase, gene metE (MT1165), UniProt P9WK06, EC 2.1.1.14
  5-methyltetrahydropteroyltri-L-glutamate + L-homocysteine = tetrahydropteroyltri-L-glutamate + L-methionine [RHEA:21196]
  Cofactors: Zn(2+)
  Function: Catalyzes the transfer of a methyl group from 5-methyltetrahydrofolate to homocysteine resulting in methionine formation.
  Evidence for the pathway: by sequence model

Sub-pathway: O-acetyl-L-homoserine from L-homoserine
Step 1 of 1: Homoserine O-acetyltransferase, gene metXA (MT3444), UniProt P9WJY8, EC 2.3.1.31
  L-homoserine + acetyl-CoA = O-acetyl-L-homoserine + CoA [RHEA:13701]
  Location: Cytoplasm
  Function: Transfers an acetyl group from acetyl-CoA to L-homoserine, forming acetyl-L-homoserine.
  Evidence for the pathway: by sequence model
